XPC-HRAD23B (XPC-HARD23B)
Signalling relations curated in SPIKE. Organism: Homo sapiens.
Recognitiof DNA damage

- Complex with members: XPC, CETN2, RAD23B
- Upstream: 6-4PPs activates (+) XPC-HRAD23B by physical interaction, acting on XPC [Earley 2011, PMID 20812782]
- Upstream: DNA helix distortion activates (+) XPC-HRAD23B by dephosphorylation, acting on XPC [Auclair 2009, PMID 19440044]
- Upstream: ICL activates (+) XPC-HRAD23B by physical interaction, acting on XPC [Zhao 2009, PMID 19468048]
- Downstream: XPC-HRAD23B activates (+) TDG by physical interaction [Shimizu 2003, PMID 12505994]
- Interacts with: HMGB1 (IP) [PMID 19446504]; DDB1-2 (XPE) (Y2H) [PMID 15882621]; TDG (Y2H) [PMID 12505994]